Caption: ABA binds to the intracellular PYR/PYL/RCAR receptors (14 genes in Arabidopsis). In the presence of ABA, the PYR/RCAR receptors bind to and inhibit type 2C protein phosphatases (PP2Cs, 9 genes) via a gate–latch–lock mechanism. As a result, SnRK2 kinases (~3 to up to 10 genes) become activated by phosphorylation and thus transduce the message by phosphorylating many downstream ABA signaling components. Without ABA, PP2Cs are active and dephosphorylate SnRK2s, thus deactivating these protein kinases and rendering them unable to transduce the signal. SnRK2.1, 2.4, 2.5, and 2.10 were uncovered by Ruschhaupt et al in this issue as putative new actors in the direct ABA signaling pathway using reconstitution in yeast, with evidence in plant cells for a function of SnRK2.4 in the ABA signaling core. The number of genes encoding the presented core signaling components is indicated in parentheses.
Paper: Toward a better understanding of signaling networks in plants: yeast has the power!. Guillaume Dubeaux, et al. EMBO J. 2019 Sep 2;38(17):e102478. PMC6717886, F1
Pathway figure: Toward a better understanding of signaling networks in plants: yeast has the power!
